# Putative aminopeptidase FrvX (frvX, b3898, UniProt P32153)

Organism: Escherichia coli K-12 MG1655
EC: 3.4.11.-
General function: metallopeptidase activity

## Gene Ontology
Function: aminopeptidase activity; metal ion binding; metallopeptidase activity